Complex: Elavl1-Tia complex
Species: Mus musculus
Database: CORUM
Description: Two key players in SG (stress granules) formation are reported, Grb7 and FAK, whose signal transduction pathway constitutes the first identified cell-autonomous process when cells encounter stress and when the stress is terminated.This process is initiated by the recruitment of hypophosphorylated Grb7 by Hu antigen R (HuR) to SGs, which stabilizes TIA-1 aggregates when cells are under stress; upon termination of stress, FAK is activated, which subsequently phosphorylates Grb7. The phosphorylated Grb7 then leaves HuR, as well as other SG components, thereby disrupting SGs. The relative amount of co-precipitated HuR/TIA-1 complex was apparently reduced in the Grb7-silenced P19 culture, which could be effectively restored by expressing the siRNA-insensitive Flag\u2013Grb7.
Synonyms: HuR-Tia complex
Functions: response to stress; stress granule assembly; stress granule disassembly
Cell line: mouse embryonal carcinoma cell line P19
Purification: coimmunoprecipitation
Reference: PMID 18273060

Subunits (2):
- Tia1 (cytotoxic granule-associated RNA binding protein 1): Nucleolysin TIA-1
- Elavl1 (ELAV like RNA binding protein 1): ELAV-like protein 1
